Pathway: tetrahydrofolate interconversion
Organism: Borreliella burgdorferi (strain ATCC 35210 / DSM 4680 / CIP 102532 / B31) (Borrelia burgdorferi)

Class: One-carbon metabolism

Member: Bifunctional protein FolD, gene folD (BB_0026), UniProt O51057, EC 1.5.1.5, 3.5.4.9
  (6R)-5,10-methylene-5,6,7,8-tetrahydrofolate + NADP(+) = (6R)-5,10-methenyltetrahydrofolate + NADPH [RHEA:22812]
  (6R)-5,10-methenyltetrahydrofolate + H2O = (6R)-10-formyltetrahydrofolate + H(+) [RHEA:23700]
  Evidence for the pathway: by sequence model
Member: Serine hydroxymethyltransferase, gene glyA (BB_0601), UniProt O51547, EC 2.1.2.1
  (6R)-5,10-methylene-5,6,7,8-tetrahydrofolate + glycine + H2O = (6S)-5,6,7,8-tetrahydrofolate + L-serine [RHEA:15481]
  Cofactors: pyridoxal 5'-phosphate
  Location: Cytoplasm
  Evidence for the pathway: by sequence model
